MNXR114972: phycoerythrobilin:ferredoxin oxidoreductase

Reaction: 2 a reduced ferredoxin [iron-sulfur] cluster + 4 H(+) + 15,16-dihydrobiliverdin = 2 an oxidized ferredoxin [iron-sulfur] cluster + (3Z)-Phycoerythrobilin
Mass and charge balanced.
Compounds:
- a reduced ferredoxin [iron-sulfur] cluster (MNXM169; metacycM:Reduced-ferredoxins), Fe2S2*8, charge 1, SMILES [*][*][Fe+2]1([*][*])[S-2][Fe+3]([*][*])([*][*])[S-2]1
- H(+) (MNXM1; mnx:PROTON), H, charge 1, SMILES [H+]
- 15,16-dihydrobiliverdin (MNXM3138; chebi:57899), C33H34N4O6, charge -2, SMILES C=CC1=C(C)[C@@H](CC2=N/C(=C\C3=C(CCC(=O)[O-])C(C)=C(/C=C4\NC(=O)C(C)=C4C=C)N3)C(CCC(=O)[O-])=C2C)NC1=O
- an oxidized ferredoxin [iron-sulfur] cluster (MNXM178; metacycM:Oxidized-ferredoxins), Fe2S2*8, charge 2, SMILES [*][*][Fe+3]1([*][*])[S-2][Fe+3]([*][*])([*][*])[S-2]1
- (3Z)-Phycoerythrobilin (MNXM733864; keggC:C05912), C33H38N4O6, charge 0, SMILES C=CC1=C(C)[C@@H](CC2=N/C(=C\C3=C(CCC(=O)O)C(C)=C(/C=C4\NC(=O)[C@H](C)\C4=C\C)N3)C(CCC(=O)O)=C2C)NC1=O
EC numbers: 1.3.7.3 (phycoerythrobilin:ferredoxin oxidoreductase)

The same reaction in each source database:
- MetaCyc 1.3.7.3-RXN: (3Z)-phycoerythrobilin + 2 an oxidized ferredoxin [iron-sulfur] cluster <= 15,16-dihydrobiliverdin + 2 a reduced ferredoxin [iron-sulfur] cluster + 2 H+
